Curated chemical-gene interactions, Comparative Toxicogenomics Database
Organism: Mus musculus

Interactions in context:
- the compound inhibits the reaction [Trinitrobenzenesulfonic Acid results in decreased expression of IL10 protein] (PMID 22060784)
- the compound inhibits the reaction [Lipopolysaccharides results in increased expression of IL1B protein] (PMID 22060784)
- the compound inhibits the reaction [Trinitrobenzenesulfonic Acid results in increased expression of IL1B protein] (PMID 22060784)
- the compound inhibits the reaction [Trinitrobenzenesulfonic Acid results in increased expression of IL6 protein] (PMID 22060784)
- the compound inhibits the reaction [Lipopolysaccharides results in increased phosphorylation of MAPK1 protein] (PMID 22060784)
- the compound inhibits the reaction [Lipopolysaccharides results in increased phosphorylation of MAPK3 protein] (PMID 22060784)
- the compound inhibits the reaction [Lipopolysaccharides results in increased phosphorylation of MAPK8 protein] (PMID 22060784)
- the compound inhibits the reaction [Lipopolysaccharides results in increased phosphorylation of MAPK9 protein] (PMID 22060784)
- the compound inhibits the reaction [Lipopolysaccharides affects the localization of NFKB1 protein] (PMID 22060784)
- the compound inhibits the reaction [Lipopolysaccharides results in increased degradation of and results in increased phosphorylation of NFKBIA protein] (PMID 22060784)
- the compound inhibits the reaction [Lipopolysaccharides affects the localization of RELA protein] (PMID 22060784)
- the compound inhibits the reaction [Lipopolysaccharides results in increased expression of TNF protein] (PMID 22060784)
- the compound inhibits the reaction [Trinitrobenzenesulfonic Acid results in increased expression of TNF protein] (PMID 22060784)

Compound: soyasaponin Ab (MeSH C551307)
